Programmed death-ligand 1 (PD-L1) is the ligand of programmed death 1 (PD-1) receptor
STAT3 as a potential immunotherapy biomarker in oncogene-addicted non-small cell lung cancer. Ilaria Attili, et al. Ther Adv Med Oncol. 2018;10:1758835918763744. PMC5888808, F1

Programmed death-ligand 1 (PD-L1) is the ligand of programmed death 1 (PD-1) receptor. PD-1 is expressed on the T-cell surface (mainly CD8+ T-lymphocytes), while PD-L1 is presented on the cell surface by antigen-presenting cells (APCs; as macrophages) and tumor cells. Epidermal growth factor receptor (EGFR)-activating mutations are located in the tyrosine kinase domains and mainly in the form of a base-pair deletion at exon 19 (ΔE746_A750) or a point mutation at exon 21 (L858R). Anaplastic lymphoma kinase (ALK) rearrangements involve gene fusion partners, leading to constitutive protein activation. In NSCLC the echinoderm microtubule-associated protein-like 4 (EML4)-ALK variant is the most frequently reported fusion gene. The MET receptor can be hyperactivated through gene amplification (copy number gain), or gene splicing variants. EGFR, ALK and MET signal via tyrosine phosphorylation lead to the activation of mitogen-activated protein kinase (MAPK), signal transducer and activator of transcription 3 (STAT3) and AKT pathways. MAPK pathway is mainly dependent on Src homology 2 domain-containing phosphotyrosine phosphatase 2 (SHP2). SHP2 interferes with the process of Ras inactivation catalyzed by Ras GTPase-activating protein (RasGAP), hence increasing the half-life of activated Ras (GTP-Ras). MAPK/ERK Kinase 1 (MEK1) and MEK2 are activated upon phosphorylation by Ras cascade. MEK1/2 is in turn able to phosphorylate and activate extracellular signal-regulated kinase (ERK1 and ERK2). AKT is the major downstream target of phosphatidylinositol 3-kinase (PI3K), which is activated by the receptor tyrosine kinases (RTKs). Activated PI3K induces the recruitment of AKT to the cell membrane, driving a conformational change in the protein. This enables full activation of AKT upon phosphorylation. Following activation, AKT translocates to the cytoplasm and nucleus, and phosphorylates various downstream substrates including mammalian target of rapamycin (mTOR). Both ERK and AKT can induce up-regulation of PD-L1. The specific mechanisms of this activation pathway are still not clearly defined. SHP2 activates several Src family kinase (SFKs), including Src itself. Upon Src activation, several downstream Src binding partners are targeted for phosphorylation, including yes-associated protein 1 (YAP1). YAP1 is a transcriptional coactivator, and has been reported to bind several DNA-binding transcription factors, thus mediating up-regulation of several RTKs. Signaling transducer and activator of transcription 3 (STAT3) can be activated through Janus-like kinase (JAK) only in the presence of Src kinase activity, in low STAT1 conditions. When activated, STAT3 undergoes phosphorylation-induced homodimerization. The homodimer translocates to the nucleus and binds to DNA. Through the activation of DNA methyltransferase 1 (DNMT1), STAT3 downregulates the transcription of several genes involved in immune surveillance: interferon regulatory factor 1 (IRF-1), immunoproteasome subunits (PSM) B8 and B9 and the human leukocyte antigens (HLA). IRF-1 is a PD-L1 inducer; PSMB8-9 and HLA are mediators of effector immune cells activation. STAT1, another member of the STAT family, is activated by JAK upon phosphorylation into dimer conformation and translocates to the nucleus as well. STAT1 has the opposite function of inducing the transcription of IRF-1, PSMB8-9 and HLA. In turn STAT3 can inhibit STAT1 activity. Interferon gamma (IFNγ) is a cytokine released in the tumor microenvironment by the cells of the immune infiltrate. Once binding to its receptor (IFNGR), it triggers signaling cascades that are able to modulate PD-L1 expression. IFNGR can activate both STAT1 and STAT3 through JAK1/2. IFNγ-mediated STAT3 activation also requires SFKs. The alternative activation of either STAT1 or STAT3 is competitive and related to their relative abundance in the tumor cell. IFNGR can also activate cyclin-dependent kinase 5 activator 1 (CDK5R1 or p35), the main CDK5 activator. CDK5 inhibits interferon regulator factor 2 (IRF-2) and IRF2BP2 that are PD-L1 co-repressors.

Candidate Homo sapiens genes, from OCR of the figure and alias matching: IFNG, ALK, EGFR, JAK1, SRC, STAT3, STAT1, YAP1, CDK5, MTOR, IRF2, IRF2BP2, PSMB8, PSMB9, DNMT1
